Tetrahydrofolate interconversion in Rhodospirillum centenum (strain ATCC 51521 / SW)

Class: One-carbon metabolism

Member: Bifunctional protein FolD, gene folD (RC1_2876), UniProt B6IVC0, EC 1.5.1.5, 3.5.4.9
  (6R)-5,10-methylene-5,6,7,8-tetrahydrofolate + NADP(+) = (6R)-5,10-methenyltetrahydrofolate + NADPH [RHEA:22812]
  (6R)-5,10-methenyltetrahydrofolate + H2O = (6R)-10-formyltetrahydrofolate + H(+) [RHEA:23700]
  Evidence for the pathway: by sequence model
Member: Serine hydroxymethyltransferase, gene glyA (RC1_1342), UniProt B6IMT0, EC 2.1.2.1
  (6R)-5,10-methylene-5,6,7,8-tetrahydrofolate + glycine + H2O = (6S)-5,6,7,8-tetrahydrofolate + L-serine [RHEA:15481]
  Cofactors: pyridoxal 5'-phosphate
  Location: Cytoplasm
  Function: Catalyzes the reversible interconversion of serine and glycine with tetrahydrofolate (THF) serving as the one-carbon carrier. This reaction serves as the major source of one-carbon groups required for the biosynthesis of purines, thymidylate, methionine, and other important biomolecules. Also exhibits THF-independent aldolase activity toward beta-hydroxyamino acids, producing glycine and aldehydes, via a retro-aldol mechanism.
  Evidence for the pathway: by sequence model
